MNXR168171: 4,4'-diapolycopenoate synthase

Reaction: all-trans-4,4'-diapolycopene-4,4'-dioate + 2 AH2 = 2 A + all-trans-4,4'-diapolycopene-4,4'-dial + 2 H2O
Not balanced or not checked.
EC numbers: 1.2.99.10 (4,4'-diapolycopenoate synthase)

The same reaction in each source database:
- Rhea 42380: all-trans-4,4'-diapolycopene-4,4'-dial + 2 A + 2 H2O = all-trans-4,4'-diapolycopene-4,4'-dioate + 2 AH2 + 2 H(+)
